glmS regulon
Bacillus cereus ATCC 14579, RegPrecise 3

Biological process: Amino sugar metabolism
Effector: Glucosamine-6-phosphate
Regulator family: RF00234
Regulog: glmS - Bacillales
Regulator type: RNA regulatory element
Size: 1 genes in 1 operons
Method: comparative genomics reconstruction; positions are relative to the first gene's start codon

Regulated operons:
- glmS. Element: AAATTATAAAAGCGC... at -346 (score 120.1). Genes: glmS (BC0190): Glucosamine--fructose-6-phosphate aminotransferase [isomerizing] (EC 2.6.1.16).
